Regulation of gene expression in endocrine-committed (NEUROG3+) progenitor cells
Signed pathway graph from Reactome. Organism: Homo sapiens.
Genes (4): INSM1, NEUROD1, NEUROG3, NKX2-2

- UniProt:Q9Y4Z2 NEUROG3 activates transcription of (+) INSM1; NEUROD1; NKX2-2